Automatic matches of the figure's words to Homo sapiens gene names (unchecked): PDK1, IRS1, IRS2, GRB2, PTEN, TSC1, TSC2, RHEB

Caption: Signalling regulation of mammalian autophagy. In the figure, the blue components represent the factors that stimulate autophagy, whereas the red ones correspond to inhibitory factors. Autophagy is regulated by a complex signalling network of various stimulatory (blue arrows) and inhibitory (red bars) inputs. TOR plays a central role in autophagy by integrating the class I PtdIns3K signalling and amino acid-dependent signalling pathways. Activation of insulin receptors stimulates the class I PtdIns3K complex and small GTPase Ras, leading to activation of the PtdIns3K–PKB–TOR pathway. PKB phosphorylates and inhibits the tuberous sclerosis complex 1/2 (TSC1–TSC2), leading to the stabilization of Rheb GTPase, which in turn activates TOR, causing inhibition of autophagy. Amino acids inhibit the Raf-1–MEK1/2–ERK1/2 signalling cascade, leading to inhibition of autophagy. Energy depletion causes the AMP-activated protein kinase (AMPK) to be phosphorylated and activated by LKB1. AMPK phosphorylates and activates TSC1–TSC2, leading to inactivation of TOR and autophagy induction. p70S6K kinase is a substrate of TOR that may negatively feed back on TOR activity, ensuring basal levels of autophagy that are important for homeostasis. JNK1 and DAPK phosphorylate and disrupt the association of anti-apoptotic proteins, Bcl-2 and Bcl-XL, with Beclin 1, leading to the activation of the Beclin 1-associated class III PtdIns3K complex and stimulation of autophagy. Beclin 1 is shown bound to the phagophore membrane.
Paper: Eaten alive: a history of macroautophagy. Zhifen Yang, et al. Nat Cell Biol. ;12(9):814-822. PMC3616322, F2
Pathway figure: Signalling regulation of mammalian autophagy
